LAMC1: pathway-derived functional interactions
Reactome functional interaction network. Organism: Homo sapiens.

LAMC1 acts on [activation] CDC42, PRNP, RAC1.
LAMC1 acts on [catalysis, same complex] FYN.
LAMC1 acts on and is acted on by [activation, catalysis, same complex, shared input] FAM20C.
LAMC1 is acted on by [activation] FAM20A.
LAMC1 is acted on by [catalysis, same complex, shared input] PTK2, PTK2B.
LAMC1 is acted on by [catalysis] MMP14, TMPRSS6.
LAMC1 is functionally linked, without direction, to [same complex, same reaction] CHRM1, CHRNA1.
LAMC1 is functionally linked, without direction, to [same complex, shared input] ACTB, ACTBL2, ACTG1, ACTN1, ACTN2, ACTN4, AGRN, ARHGEF6, ARHGEF7, CAV1, COL18A1, DAG1, DMBT1, DMD, DRP2, DTNA, DTNB, FLNA, FLNB, HSPG2, ITGA1, ITGA10, ITGA11, ITGA2, ITGA2B, ITGA3, ITGA4, ITGA5, ITGA6, ITGA7, ITGA8, ITGA9, ITGAD, ITGAE, ITGAL, ITGAM, ITGAV, ITGAX, ITGB1, ITGB2, ITGB3, ITGB4, ITGB5, ITGB6, ITGB7, ITGB8, ITGBL1, JAK2, L1CAM, NID1, NID2, NTN4, PAK2, PAK3, PAK4, PAK5, PAK6, PRX, RAPSN, RPSA, SGCA, SGCB, SGCD, SGCE, SGCG, SGCZ, SNTA1, SNTB1, SNTB2, SNTG2, SSPN, UTRN, VCL.
LAMC1 is functionally linked, without direction, to [same complex] COL10A1, COL11A1, COL11A2, COL12A1, COL13A1, COL14A1, COL15A1, COL16A1, COL17A1, COL1A1, COL1A2, COL20A1, COL27A1, COL2A1, COL3A1, COL4A1, COL4A2, COL4A3, COL4A4, COL4A5, COL4A6, COL5A1, COL5A2, COL5A3, COL6A1, COL6A2, COL6A3, COL8A1, COL8A2, COL9A1, COL9A2, COL9A3, FN1, LAMA1, LAMA2, LAMA3, LAMA4, LAMA5, LAMB1, LAMB2.
LAMC1 is functionally linked, without direction, to [shared input] LIMS1, PARVA, PARVB.